Reaction: adenosine 3',5'-bisphosphate + Keratan sulfate I biosynthesis, precursor 14 = 3'-phosphoadenylyl sulfate + Keratan sulfate I biosynthesis, precursor 13
Not balanced or not checked.
Compounds:
- adenosine 3',5'-bisphosphate (MNXM1103458; chebi:58343), C10H11N5O10P2, charge -4, SMILES NC1=NC=NC2=C1N=CN2[C@@H]1O[C@H](COP(=O)([O-])[O-])[C@@H](OP(=O)([O-])[O-])[C@H]1O
- Keratan sulfate I biosynthesis, precursor 14 (MNXM11950; biggM:ksi_pre14)
- 3'-phosphoadenylyl sulfate (MNXM1104555; chebi:58339), C10H11N5O13P2S, charge -4, SMILES NC1=NC=NC2=C1N=CN2[C@@H]1O[C@H](COP(=O)([O-])OS(=O)(=O)[O-])[C@@H](OP(=O)([O-])[O-])[C@H]1O
- Keratan sulfate I biosynthesis, precursor 13 (MNXM11949; biggM:ksi_pre13)

The same reaction in each source database:
- BiGG: H+ + Keratan sulfate I biosynthesis, precursor 14 + Adenosine 3',5'-bisphosphate = Keratan sulfate I biosynthesis, precursor 13 + 3'-Phosphoadenylyl sulfate

Names: Galactose/N-acetylglucosamine 6-O-sulfotransferase, Golgi apparatus

Source identifiers: BiGG S6T7g
MetaNetX MNXR104206
